MetaCyc pathway: superpathway of pentose and pentitol degradation

59 reactions in ModelSEED biochemistry, ordered through shared intermediates.

1. rxn00330 | acetyl-CoA:glyoxylate C-acetyltransferase (thioester-hydrolysing, carboxymethyl-forming) | CoA + H+ + L-Malate <=> H2O + Acetyl-CoA + Glyoxalate | EC 2.3.3.9, 4.1.3.2; dG'0 8.1 +/- 0.5 kcal/mol (eQuilibrator)
2. rxn00512 | Glycolate:NAD+ oxidoreductase | NADH + Glyoxalate + H+ => NAD + Glycolate | EC 1.1.1.26, 1.1.1.29, 1.1.99.14; dG'0 -8.9 +/- 0.6 kcal/mol (openTECR)
3. rxn01043 | xylitol:NADP+ oxidoreductase | NADP + Xylitol <=> NADPH + H+ + Xylose | EC 1.1.1.21, 1.1.1.307; dG'0 2.8 +/- 0.8 kcal/mol (openTECR)
4. rxn01042 | D-xylose:NADP+ 1-oxidoreductase | NADP + Xylose <=> NADPH + H+ + D-Xylonolactone | EC 1.1.1.179
5. rxn22685 | D-xylonolactonase | H2O + D-Xylonolactone => H+ + D-xylonate | EC 3.1.1.-, 3.1.1.M11; dG'0 -4.5 +/- 0.6 kcal/mol (eQuilibrator)
6. rxn27446 | xylonate dehydratase | D-xylonate => H2O + 2-Dehydro-3-deoxy-D-pentonate | EC 4.2.1.82; dG'0 -9.7 +/- 0.7 kcal/mol (eQuilibrator)
7. rxn01291 | L-Arabitol:NADP+ 1-oxidoreductase | NADP + L-Lyxitol <=> NADPH + H+ + L-Arabinose | EC 1.1.1.21; dG'0 2.8 +/- 0.8 kcal/mol (openTECR)
8. rxn01292 | L-Arabinose aldose-ketose-isomerase | L-Arabinose <=> L-Ribulose | EC 5.3.1.4; dG'0 1.1 +/- 0.1 kcal/mol (openTECR)
9. rxn01763 | ATP:L-ribulose 5-phosphotransferase | ATP + L-Ribulose <=> ADP + H+ + L-ribulose-5-phosphate | EC 2.7.1.16; dG'0 -2.2 +/- 0.6 kcal/mol (eQuilibrator)
10. rxn02321 | L-ribulose-5-phosphate 3-epimerase | L-ribulose-5-phosphate <=> L-Xylulose 5-phosphate | EC 5.-.-.-, 5.1.3.1, 5.1.3.22; dG'0 0.2 +/- 0.2 kcal/mol (openTECR)
11. rxn01389 | ATP:L-xylulose 5-phosphotransferase | ATP + L-Lyxulose <=> ADP + H+ + L-Xylulose 5-phosphate | EC 2.7.1.53; dG'0 -4.6 +/- 0.8 kcal/mol (eQuilibrator)
12. rxn01383 | Ribitol:NAD+ 2-oxidoreductase | NAD + Ribitol <=> NADH + H+ + D-Ribulose | EC 1.1.1.56; dG'0 3.2 +/- 1.0 kcal/mol (openTECR)
13. rxn01114 | ATP:D-ribulose 5-phosphotransferase | ATP + D-Ribulose <=> ADP + H+ + D-Ribulose5-phosphate | EC 2.7.1.16, 2.7.1.47; dG'0 -5.2 +/- 0.5 kcal/mol (eQuilibrator)
14. rxn01385 | Xylitol:NAD+ 2-oxidoreductase (D-xylulose-forming) | NAD + Xylitol <=> NADH + H+ + D-Lyxulose | EC 1.1.1.9; dG'0 4.0 +/- 1.2 kcal/mol (openTECR)
15. rxn01199 | ATP:D-xylulose 5-phosphotransferase | ATP + D-Lyxulose <=> ADP + H+ + D-Xylulose5-phosphate | EC 2.7.1.17; dG'0 -5.0 +/- 0.7 kcal/mol (eQuilibrator)
16. rxn04082 | L-ribulose-5-phosphate 4-epimerase | L-ribulose-5-phosphate <=> D-Xylulose5-phosphate | EC 5.1.3.4; dG'0 -0.1 +/- 0.1 kcal/mol (openTECR)
17. rxn01391 | L-arabinitol:NAD+ 4-oxidoreductase (L-xylulose-forming) | NAD + L-Lyxitol <=> NADH + H+ + L-Lyxulose | EC 1.1.1.12; dG'0 3.5 +/- 1.1 kcal/mol (openTECR)
18. rxn01392 | Xylitol:NADP+ 4-oxidoreductase (L-xylulose-forming) | NADP + Xylitol <=> NADPH + H+ + L-Lyxulose | EC 1.1.1.10; dG'0 3.4 +/- 0.8 kcal/mol (openTECR)
19. rxn20066 | LYXISOM-RXN.c | beta-L-lyxopyranose <=> L-Lyxulose | EC 5.1.3.-; dG'0 1.0 +/- 0.3 kcal/mol (openTECR)
20. rxn03883 | D-arabinitol:NAD 4-oxidoreductase | NAD + D-Lyxitol <=> NADH + H+ + D-Lyxulose | EC 1.1.1.11; dG'0 3.5 +/- 1.1 kcal/mol (openTECR)
21. rxn15191 | D-xylose aldose-ketose-isomerase | alpha-D-Xylose <=> D-Lyxulose | EC 5.3.1.5; dG'0 1.0 +/- 0.3 kcal/mol (openTECR)
22. rxn15192 | D-xylose aldose-ketose-isomerase | beta-D-Xylose <=> D-Lyxulose | EC 5.3.1.5; dG'0 1.0 +/- 0.3 kcal/mol (openTECR)
23. rxn01044 | D-xylose aldose-ketose-isomerase | Xylose <=> D-Lyxulose | EC 5.3.1.5; dG'0 0.9 +/- 0.2 kcal/mol (openTECR)
24. rxn27445 | D-xylose isomerase | D-Xylose <=> D-Lyxulose | EC 5.3.1.5
25. rxn15187 | D-xylose:NADP+ 1-oxidoreductase | NADP + alpha-D-Xylose <=> NADPH + H+ + D-Xylonolactone | EC 1.1.1.179; dG'0 -2.2 +/- 0.5 kcal/mol (eQuilibrator)
26. rxn15236 | L-Arabinose:NAD+ 1-oxidoreductase | NAD + beta-L-Arabinose <=> NADH + H+ + L-Arabinono-1,4-lactone | EC 1.1.1.46; dG'0 -2.2 +/- 0.5 kcal/mol (eQuilibrator)
27. rxn01830 | L-Arabinono-1,4-lactone lactonohydrolase | H2O + L-Arabinono-1,4-lactone => H+ + L-Arabinonate | EC 3.1.1.15; dG'0 -5.9 +/- 0.6 kcal/mol (eQuilibrator)
28. rxn20001 | L-arabonate dehydratase | L-Arabinonate => H2O + 2-dehydro-3-deoxy-L-arabinonate | EC 4.2.1.25; dG'0 -8.6 +/- 0.3 kcal/mol (eQuilibrator)
29. rxn01307 | 2-dehydro-3-deoxy-L-pentonate glycolaldehyde-lyase (pyruvate-forming) | 2-dehydro-3-deoxy-L-arabinonate <=> Pyruvate + Glycolaldehyde | EC 4.1.2.18, 4.1.2.28; dG'0 4.7 +/- 0.0 kcal/mol (openTECR)
30. rxn00979 | glycolaldehyde:NAD+ oxidoreductase | H2O + NAD + Glycolaldehyde => NADH + 2 H+ + Glycolate | EC 1.2.1.21; dG'0 -13.7 +/- 0.7 kcal/mol (eQuilibrator)
31. rxn15241 | L-Arabitol:NADP+ 1-oxidoreductase | NADP + L-Lyxitol <=> NADPH + H+ + alpha-L-Arabinose | EC 1.1.1.21; dG'0 6.5 +/- 0.4 kcal/mol (eQuilibrator)
32. rxn15237 | L-Arabinose:NAD+ 1-oxidoreductase | NAD + alpha-L-Arabinose <=> NADH + H+ + L-Arabinono-1,4-lactone | EC 1.1.1.46; dG'0 -2.2 +/- 0.5 kcal/mol (eQuilibrator)
33. rxn37366 | RXN-8774.c.metaexp.ARABINOSE_NADP_NADPH | NADP + alpha-L-arabinopyranose <=> NADPH + H+ + L-Arabinono-1,4-lactone | EC 1.1.1.46; dG'0 -0.8 +/- 0.5 kcal/mol (eQuilibrator)
34. rxn37367 | RXN-8774.c.metaexp.ARABINOSE_NAD_NADH | NAD + alpha-L-arabinopyranose <=> NADH + H+ + L-Arabinono-1,4-lactone | EC 1.1.1.46; dG'0 -0.8 +/- 0.5 kcal/mol (eQuilibrator)
35. rxn37368 | RXN-8774.c.metaexp.BETA-L-ARABINOSE_NADP_NADPH | NADP + beta-L-arabinopyranose <=> NADPH + H+ + L-Arabinono-1,4-lactone | EC 1.1.1.46; dG'0 -0.8 +/- 0.5 kcal/mol (eQuilibrator)
36. rxn37369 | RXN-8774.c.metaexp.BETA-L-ARABINOSE_NAD_NADH | NAD + beta-L-arabinopyranose <=> NADH + H+ + L-Arabinono-1,4-lactone | EC 1.1.1.46; dG'0 -0.8 +/- 0.5 kcal/mol (eQuilibrator)
37. rxn37371 | RXN-8774.c.metaexp.CPD-12046_NADP_NADPH | NADP + beta-L-Arabinose <=> NADPH + H+ + L-Arabinono-1,4-lactone | EC 1.1.1.46; dG'0 -2.2 +/- 0.5 kcal/mol (eQuilibrator)
38. rxn37370 | RXN-8774.c.metaexp.CPD-12045_NADP_NADPH | NADP + alpha-L-Arabinose <=> NADPH + H+ + L-Arabinono-1,4-lactone | EC 1.1.1.46; dG'0 -2.2 +/- 0.5 kcal/mol (eQuilibrator)
39. rxn19444 | D-arabinose ketol-isomerase | D-ARABINOSE <=> D-Ribulose | EC 5.3.1.3; dG'0 2.5 +/- 0.5 kcal/mol (eQuilibrator)
40. rxn19445 | DARABKIN-RXN.c | ATP + D-Ribulose <=> ADP + H+ + D-ribulose-1-P | dG'0 -5.7 +/- 0.6 kcal/mol (eQuilibrator)
41. rxn19443 | DARABALDOL-RXN.c | D-ribulose-1-P <=> Glycerone-phosphate + Glycolaldehyde | dG'0 2.8 +/- 0.5 kcal/mol (eQuilibrator)
42. rxn41185 | unnamed reaction | Glycolaldehyde + Acceptor <=> H+ + Glycolate + Donor-H2 | EC 1.2.99.-
43. rxn25135 | alditol:NADP oxidoreductase | NADP + L-Lyxitol <=> NADPH + H+ + L-ARABINOSE | EC 1.1.1.21; dG'0 6.9 +/- 0.3 kcal/mol (eQuilibrator)
44. rxn19175 | L-arabinose isomerase | L-ARABINOSE <=> L-Ribulose | EC 5.3.1.4; dG'0 -1.1 +/- 0.3 kcal/mol (eQuilibrator)
45. rxn15245 | L-Arabinose aldose-ketose-isomerase | alpha-L-Arabinose <=> L-Ribulose | EC 5.3.1.4; dG'0 0.5 +/- 0.1 kcal/mol (openTECR)
46. rxn25136 | NADPH-dependent D-xylose reductase | NADP + Xylitol <=> NADPH + H+ + D-Xylose | EC 1.1.1.307
47. rxn25140 | RXN-8776.c | NADP + D-ARABINOSE <=> NADPH + H+ + D-Arabinono-1,4-lactone | EC 1.1.1.117; dG'0 -2.7 +/- 0.5 kcal/mol (eQuilibrator)
48. rxn01959 | D-Arabinono-1,4-lactone lactonohydrolase | H2O + D-Arabinono-1,4-lactone => H+ + D-Arabinonate | EC 3.1.1.30; dG'0 -5.9 +/- 0.6 kcal/mol (eQuilibrator)
49. rxn41582 | unnamed reaction | L-Arabinofuranose + NAD-P-OR-NOP <=> H+ + L-Arabinono-1,4-lactone + NADH-P-OR-NOP | EC 1.1.1.376
50. rxn45051 | unnamed reaction | L-Arabinofuranose <=> L-Arabinose | dG'0 -0.7 +/- 0.1 kcal/mol (openTECR)
51. rxn45810 | unnamed reaction | D-arabinofuranose <=> D-Arabinose | dG'0 -0.7 +/- 0.1 kcal/mol (openTECR)
52. rxn01152 | D-arabinose aldose-ketose-isomerase | D-Arabinose <=> D-Ribulose | EC 5.3.1.3; dG'0 1.2 +/- 0.3 kcal/mol (openTECR)
53. rxn46027 | D-arabinose 1-dehydrogenase [NADP+] | NADP + D-arabinofuranose <=> NADPH + H+ + D-Arabinono-1,4-lactone | dG'0 -2.2 +/- 0.5 kcal/mol (eQuilibrator)
54. rxn00196 | 2,5-dioxopentanoate:NADP+ 5-oxidoreductase | H2O + NADP + 2,5-Dioxopentanoate => NADPH + 2-Oxoglutarate + 2 H+ | EC 1.2.1.26, 1.2.1.3; dG'0 -9.2 +/- 0.6 kcal/mol (eQuilibrator)
55. rxn01633 | 2-Dehydro-3-deoxy-L-arabinonate hydro-lyase | 2-dehydro-3-deoxy-L-arabinonate => H2O + 2,5-Dioxopentanoate | EC 4.2.1.141, 4.2.1.43; dG'0 -8.1 +/- 0.3 kcal/mol (eQuilibrator)
56. rxn25138 | RXN-8775.c | H2O + 2,5-Dioxopentanoate + NAD-P-OR-NOP <=> 2-Oxoglutarate + 2 H+ + NADH-P-OR-NOP | EC 1.2.1.26
57. rxn25137 | RXN-8774.c | L-ARABINOSE + NAD-P-OR-NOP <=> H+ + L-Arabinono-1,4-lactone + NADH-P-OR-NOP | EC 1.1.1.46
58. rxn37372 | RXN-8775.c.metaexp.NAD_NADH | H2O + NAD + 2,5-Dioxopentanoate => NADH + 2-Oxoglutarate + 2 H+ | EC 1.2.1.26; dG'0 -9.2 +/- 0.6 kcal/mol (eQuilibrator)
59. rxn43824 | xylose dehydrogenase | Xylose + NAD-P-OR-NOP <=> H+ + D-Xylonolactone + NADH-P-OR-NOP

Classes: Sugar Alcohol Degradation; Sugar Degradation; Sugar Derivative Degradation; Carbohydrate Degradation; Secondary Metabolite Degradation; Degradation/Utilization/Assimilation

Contains: D-arabinose degradation I; D-arabinose degradation II; D-arabinose degradation III; D-arabitol degradation; D-xylose degradation I; D-xylose degradation II; D-xylose degradation III; D-xylose degradation IV; L-arabinose degradation I; L-arabinose degradation II; L-arabinose degradation III; L-arabinose degradation IV; L-lyxose degradation; ribitol degradation; xylitol degradation